uncharacterized protein
KEGG ortholog K09792

## Functional classification
KEGG Orthology (KO) > Not Included in Pathway or Brite > Poorly characterized > Function unknown

## Genes in model organisms
Pseudomonas aeruginosa PAO1: PA1547

## Cross-references
COG: COG2836
